NmlR regulon
Vibrio parahaemolyticus RIMD 2210633, RegPrecise 3

Biological process: Carbonyl stress response
Effector: Diamide
Regulator family: MerR
Regulator locus tag: VPA1142
Regulog: NmlR - Vibrionales
Regulator type: Transcription factor
Regulation mode: activator
Size: 1 genes in 1 operons
Method: comparative genomics reconstruction; positions are relative to the first gene's start codon

Regulated operons:
Operon pcaC
  Site: CTTAGAGTTCACTCTAAC at -58 (score 6.5)
  pcaC (VPA1141): 4-carboxymuconolactone decarboxylase (EC 4.1.1.44)
